3 reactions in ModelSEED biochemistry, ordered through shared intermediates.

1. 3 NADPH + 3 H+ + Sulfite => 3 H2O + 3 NADP + H2S
  hydrogen-sulfide:NADP+ oxidoreductase, rxn00623; EC 1.8.1.2, 1.8.2.2
2. AMP + H+ + Sulfite + Ox-Thioredoxin <=> APS + Red-Thioredoxin
  adenylyl-sulfate reductase (thioredoxin), rxn22316; EC 1.8.4.10
3. PPi + APS => ATP + Sulfate + H+
  ATP:sulfate adenylyltransferase, rxn00379; EC 2.7.7.4; dG'0 -11.3 +/- 0.5 kcal/mol (openTECR)

These steps belong to the MetaCyc pathway assimilatory sulfate reduction III.
Classes: Assimilatory Sulfate Reduction; Sulfur Compound Metabolism; Inorganic Nutrient Metabolism; Degradation/Utilization/Assimilation